A drug

[Properties]
- Formula: (C3H4O2)n

[Efficacy]
- Pharmaceutic aid (emulsifying, suspending)

The drug described above: Carbomer 1342 (NF)
KEGG drug D03397
Also called: Polyacrylic acid

[Comment]
- The viscosity of a neutralized 1.0 percent aqueous dispersion of Carbomer 1342 is between 9,500 and 26,500 centipoises.

[Cross-references]
- PubChem: 47205838
- LigandBox: D03397
